Class: enzyme

Ligands:
1. Approved drug: dalteparin (activator, activation, selective; human; PMID 3744129)
2. Approved drug: danaparoid (activator, activation, selective; human; PMID 8137606, 19398784)
3. Approved drug: enoxaparin (activator, activation, selective; human; PMID 7667822)
4. Approved drug: fondaparinux (activator, activation, selective; pKd 7.5; human; PMID 12383040)
5. Approved drug: heparin (activator, activation, selective; pKd 7.8; human; PMID 23598032)
6. Approved drug: tinzaparin (activator, activation, selective; human; PMID 7528134)

Target: serpin family C member 1
Family: Blood coagulation components
Genes: human SERPINC1; mouse Serpinc1; rat Serpinc1